Graphical model summarizing the hypothesized pathway
Apelin-13 in the paraventricular nucleus (PVN) attenuates myocardial ischemia through V1a receptors in PVN/nucleus tractus solitarii (NTS) and GARγ2 in NTS. Wen Yan, et al. Int J Mol Med. 2025 Dec;56(6). PMC12494304, F8

Graphical model summarizing the hypothesized pathway. Overexpression of apelin-13 in the PVN promotes upregulation of V1a receptors in both the PVN and NTS, while downregulating GARγ2 in the NTS. These neural modifications collectively enhance parasympathetic outflow. Furthermore, paraventricular endocrine system secretes circulating neurohumoral factors that systemically mediate cardioprotection. PVN, paraventricular nucleus; V1a, Vasopressin 1a; MI, myocardial infarction; NTS, nucleus tractus solitarii; GAR, GABAA receptor; SST, isomatostatin; CCK, cholecystokinin; GLP-1, glucagon-like peptide 1; VIP, vasoactive intestinal peptide

Candidate Homo sapiens genes, from OCR of the figure and alias matching: NTS, VIP, CCK, SST
